MNXR165829: tRNA (adenine-N(6)-)-methyltransferase

Reaction: an adenosine in tRNA (MNXM1090000) + S-adenosyl-L-methionine (MNXM1363767) = an N(6)-methyladenosine in tRNA (MNXM1090001) + S-adenosyl-L-homocysteine (MNXM1102167)
Not balanced or not checked.
EC numbers: 2.1.1.55 (tRNA (adenine-N(6)-)-methyltransferase)

The same reaction in each source database:
- Rhea 16785: S-adenosyl-L-methionine + an adenosine in tRNA = H(+) + S-adenosyl-L-homocysteine + 10243
- Rhea 16786: S-adenosyl-L-methionine + an adenosine in tRNA => H(+) + S-adenosyl-L-homocysteine + 10243
- Rhea 16787: S-adenosyl-L-methionine + an adenosine in tRNA <= H(+) + S-adenosyl-L-homocysteine + 10243
- Rhea 16788: S-adenosyl-L-methionine + an adenosine in tRNA <=> H(+) + S-adenosyl-L-homocysteine + 10243
